Causal activity model. Organism: Saccharomyces cerevisiae S288C.

1. structural constituent of ribosome, enabled by RPL33A [direct assay: PMID 18782943]
   part of: rRNA processing [PMID 17548477]

2. structural constituent of ribosome, enabled by RPL33A [direct assay: PMID 18782943]
   part of: ribosomal large subunit assembly [PMID 17548477]

Gene products: RPL33A

Model: L33 is required for ribosome biogenesis